RPS6KA6
Type: protein
Organism: Homo sapiens
Identifier: Q9UK32
Protein name: Ribosomal protein S6 kinase alpha-6

Curated causal relations that act on it:
RPS6KA6 (Ribosomal protein S6 kinase alpha-6) up-regulates the activity of RPS6KA6 by phosphorylation at Ser232 (DQEKKAYsFCGTVEY).
  Evidence (PMID 15632195): These mutants had minimal kinase activity and showed profoundly decreased phosphorylation at Ser232 compared with wild-type RSK4 (Fig 10B), suggesting that RSK4 can autophosphorylate at Ser232.